FUN12 (SGD:S000000033)
Organism: Saccharomyces cerevisiae S288C
Type: Gene Ontology causal activity model

Annotated activities:
- FUN12 has GTP binding [direct assay: PMID 21335519]
- FUN12 has GTPase activity [direct assay: PMID 16461768]
- FUN12 acts in regulation of translational initiation [mutant phenotype: PMID 12507428]
- FUN12 acts in maturation of SSU-rRNA from tricistronic rRNA transcript (SSU-rRNA, 5.8S rRNA, LSU-rRNA) [mutant phenotype: PMID 22751017]
- FUN12 acts in ribosome assembly [mutant phenotype: PMID 22770215]
- FUN12 acts in formation of cytoplasmic translation initiation complex [mutant phenotype: PMID 17189426]
- FUN12 acts in cytosolic ribosome assembly [mutant phenotype: PMID 12507428]
- FUN12 has ribosome binding [direct assay: PMID 21335519]
- FUN12 has small ribosomal subunit rRNA binding [direct assay: PMID 19029250]
- FUN12 has translation initiation factor activity [direct assay: PMID 9624054]
- FUN12 has translation initiation factor binding; input TIF11 [direct assay: PMID 10982835]
Other statements:
- FUN12 (located in cytoplasm) [high throughput direct assay: PMID 22842922]
- FUN12 (located in cytoplasmic stress granule) [high throughput direct assay: PMID 26777405]
- FUN12 (located in cytosol) [high throughput direct assay: PMID 26928762]
- FUN12 (located in mitochondrion) [high throughput direct assay: PMID 16823961]
- FUN12 (part of cytosolic small ribosomal subunit) [direct assay: PMID 9624054]
- FUN12 (part of eukaryotic 48S preinitiation complex) [direct assay: PMID 17242201]